LIMA1 (LIM domain and actin binding 1)
Signalling relations curated in SPIKE. Organism: Homo sapiens.

- Upstream: ATR regulates (effect not stated) LIMA1 by phosphorylation. Stokes et al (Comb Lab) [Stokes 2007, PMID 18077418]
- Interacts with: YWHAZ [PMID 15161933]; CFTR (Y2H) [PMID 17145710]; RIPK3 (Y2H) [PMID 14743216, 17145710]; GRB2 (Y2H) [PMID 17145710]; IKBKG (Y2H) [PMID 14743216, 17145710]; MAP3K3 (Y2H) [PMID 14743216, 17145710]